Reaction: dATP (MNXM286) [side 1] + ATP (MNXM3) [side 2] = dATP (MNXM286) [side 2] + ATP (MNXM3) [side 1]
Mass and charge balanced. Transport between compartments.

The same reaction in each source database:
- BiGG: ATP C10H12N5O13P3 [cytosol] + DATP C10H12N5O12P3 [mitochondrion] = DATP C10H12N5O12P3 [cytosol] + ATP C10H12N5O13P3 [mitochondrion]
- Rhea: dATP(out) + ATP(in) = dATP(in) + ATP(out)
- VMH: ATP [mitochondrion] + dATP [cytosol] => ATP [cytosol] + dATP [mitochondrion]

Names: DATP transport via ATP antiport

Source identifiers: BiGG DNDPt2m, Rhea 73715, VMH DNDPt2m
MetaNetX MNXR97645
